Tnip2 (MGI:MGI:2386643)
GO-CAM causal activity model. Organism: Mus musculus.

Annotated activities:
- Tnip2 has protein binding; input Tek [physical interaction: PMID 20060382]
- Tnip2 has protein binding; causally upstream of or within negative regulation of canonical NF-kappaB signal transduction; input Tnfaip3; occurs in cytoplasm [direct assay, physical interaction: PMID 11390377]